HynC, Non-heme diiron monooxygenase (MITE MITE0000197; genpept QWP75303.1)

Organism: Lysobacter sp. K5869
Cluster: hypeptin (MIBiG BGC0002126)
Cofactors: Fe
Auxiliary enzymes: HynA (nonribosomal peptide synthetase); HynB (nonribosomal peptide synthetase)

Reaction 1: hydroxylation. beta-hydroxylation of PCP-bound tyrosine (syn)
  CC(C)(CO[PH](O)(O)O)C(O)C(O)NCCC(O)NCCSC(=O)[C@H](N)Cc1ccc(O)cc1 => CC(C)(CO[PH](O)(O)O)C(O)C(O)NCCC(O)NCCSC(=O)[C@H](N)[C@@H](O)c1ccc(O)cc1 (beta-hydroxylation of PCP-bound tyrosine (syn)) [intermediate]
  reaction SMARTS: [#6:1]-[#6:2](-[#6:10](-[#8:22])-[#6:11](-[#7:13]-[#6:14]-[#6:15]-[#6:16](-[#7:18]-[#6:19]-[#6:20]-[#16:21]-[#6:23](=[#8:26])-[#6@:24](/[#7:27])-[#6:25]-[#6:28]1:[#6:32]:[#6:33]:[#6:31](-[#8:34]):[#6:29]:[#6:30]:1)-[#8:17])-[#8:12])(-[#6:4]-[#8:5]-[#15:6](-[#8:9])(-[#8:8])-[#8:7])-[#6:3]>>[#6:3]-[#6:2](-[#6:10](-[#8:22])-[#6:11](-[#7:13]-[#6:14]-[#6:15]-[#6:16](-[#7:18]-[#6:19]-[#6:20]-[#16:21]-[#6:23](=[#8:26])-[#6@:24](/[#7:27])-[#6@@:25](/[#8])-[#6:28]1:[#6:30]:[#6:29]:[#6:31](-[#8:34]):[#6:33]:[#6:32]:1)-[#8:17])-[#8:12])(-[#6:4]-[#8:5]-[#15:6](-[#8:9])(-[#8:8])-[#8:7])-[#6:1]
  evidence: In vitro assay; doi:10.1002/anie.202102224
Reaction 2: hydroxylation. beta-hydroxylation of PCP-bound leucine (syn)
  CC(C)CC[C@@H](N)C(=O)SCCNC(O)CCNC(O)C(O)C(C)(C)CO[PH](O)(O)O => CC(C)C[C@H](O)[C@@H](N)C(=O)SCCNC(O)CCNC(O)C(O)C(C)(C)CO[PH](O)(O)O (beta-hydroxylation of PCP-bound leucine (syn)) [intermediate]
  reaction SMARTS: [#6:1]-[#6:2](-[#6:10](-[#8:22])-[#6:11](-[#7:13]-[#6:14]-[#6:15]-[#6:16](-[#7:18]-[#6:19]-[#6:20]-[#16:21]-[#6:23](=[#8:26])-[#6@:24](/[#7:27])-[#6:25]-[#6:28]-[#6:29](-[#6:31])-[#6:30])-[#8:17])-[#8:12])(-[#6:4]-[#8:5]-[#15:6](-[#8:9])(-[#8:8])-[#8:7])-[#6:3]>>[#6:3]-[#6:2](-[#6:10](-[#8:22])-[#6:11](-[#7:13]-[#6:14]-[#6:15]-[#6:16](-[#7:18]-[#6:19]-[#6:20]-[#16:21]-[#6:23](=[#8:26])-[#6@:24](/[#7:27])-[#6@@:25](/[#8])-[#6:28]-[#6:29](-[#6:31])-[#6:30])-[#8:17])-[#8:12])(-[#6:4]-[#8:5]-[#15:6](-[#8:9])(-[#8:8])-[#8:7])-[#6:1]
  evidence: In vitro assay; doi:10.1002/anie.202102224

References: doi:10.1002/anie.202102224